acetyl-CoA C-myristoyltransferase
EC 2.3.1.155
Class: Transferases > Acyltransferases > Transferring groups other than aminoacyl groups
Systematic name: myristoyl-CoA:acetyl-CoA C-myristoyltransferase

[Reaction]
- myristoyl-CoA + acetyl-CoA = CoA + 3-oxopalmitoyl-CoA

[Reactions in KEGG]
- Tetradecanoyl-CoA + Acetyl-CoA <=> CoA + 3-Oxopalmitoyl-CoA (R03991)

[Substrates]
- myristoyl-CoA; acetyl-CoA

[Products]
- CoA; 3-oxopalmitoyl-CoA

[Comment]
- A peroxisomal enzyme involved in branched chain fatty acid beta-oxidation in peroxisomes. It differs from EC 2.3.1.176 (propanoyl-CoA C-acyltransferase) in not being active towards 3-oxopristanoyl-CoA.

[History]
- EC 2.3.1.155 created 2000

[References]
- Miyazawa S et al. Properties of peroxisomal 3-ketoacyl-coA thiolase from rat liver. J Biochem (Tokyo) 90:511-9 (1981) PMID:6117552
